MNXR148507: reaction in the MetaNetX namespace

Reaction: UDP (MNXM1102130) + Galabiosylceramide (MNXM732118) = Galactosylceramide (MNXM728865) + UDP-D-galactose (MNXM741191)
Not balanced or not checked.
Compounds:
- UDP (MNXM1102130; keggG:G10619)
- Galabiosylceramide (MNXM732118; keggG:G00497)
- Galactosylceramide (MNXM728865; keggG:G11121)
- UDP-D-galactose (MNXM741191; keggG:G10609)
EC numbers: 2.4.1.-

The same reaction in each source database:
- KEGG R06234: Galactosylceramide + UDP-D-galactose <=> Galabiosylceramide + UDP
